Organism: Homo sapiens

Regulation collected from pathway and interaction resources:
AR (Androgen receptor) regulates transcription of [this gene product] [HTRIdb; PMID 20610535]
FOXP3 (Forkhead box protein P3) regulates transcription of [this gene product] [HTRIdb; PMID 20554955]
hsa-miR-193a-5p targets the mRNA of [this gene product] [miRTarBase; PMID 27307030]
Binding partners, no direction known: NTS [HINT, HPRD; PMID 12609826, 29183787, 7836437, 8869556]

Intercellular roles and location: ecm, extracellular, intracellular

Target: NLN
Identifier: Q9BYT8
Protein name: Neurolysin, mitochondrial